EC 7.4.2.3: mitochondrial protein-transporting ATPase (BRENDA) (part 1 of 2)
Reaction: ATP + H2O + mitochondrial-protein[side 1] = ADP + phosphate + mitochondrial-protein[side 2]
Class: Translocases > Catalysing the translocation of amino acids and peptides > Linked to the hydrolysis of a nucleoside triphosphate
Synonyms: More, inner mitochondrial membrane preprotein translocase, TIM protein complex, DnaK chaperone, Hsp70, DnaK, PAM, PAM18, Ssc1, mtHSP70, Hsp70 chaperone, mortalin/mtHsp70, mitochondrial hsp70, preprotein-binding matrix heat shock protein 70, matrix heat shock protein 70, matrix heat shock protein Hsp70, mitochondrial heat-shock protein 70, mitochondrial protein-transporting ATPase, protein translocase, mitochondrial presequence translocase, TOM protein complex, TOM complex, mitochondrial TIM23 preprotein translocase, mhsp70, Tim23 channel, translocase of the mitochondrial outer membrane, Hsc70 ATPase, mitochondrial Hsp70 chaperone Ssc1, mtHsp70-ATP complex, HSP70 ATPase, cpHsc70-1, cpHsc70-2, mitochondrial heat shock protein 70, HIKESHI, Pam17, OM64

Protein in Saccharomyces cerevisiae: studied in [Boemer 1998, Boemer 1997, Hwang 1989, Blom 1993, Voos 1999, Moro 2002, Li 2004, D'Silva 2004, Moro 2005, Chacinska 2005, Papatheodorou 2006, Mokranjac 2006, Meier 2005, Tamura 2006, van der Laan 2005, Frazier 2004, DSilva 2005, van der Laan 2006, Mokranjac 2007, Iosefson 2007, Becker 2009, Schiller 2008, BRENDA reference 734275, Schulz 2014, Schendzielorz 2017]; subunit of presequence translocase-associated motor PAM [Truscott 2003, D'Silva 2003]; and strains PK82 and PK83 [Yamamoto 2005]; strains YPH499 and YPH501 [Mokranjac 2005b]; SSC1 (P0CS90) [Blamowska 2010]
Reaction and mechanism in Saccharomyces cerevisiae: ATP + H2O + mitochondrial-protein[side 1] = ADP + phosphate + mitochondrial-protein[side 2] (model for efficient translocation across the mitochondrial inner membrane through regulated interactions) [D'Silva 2004]; ATP + H2O + mitochondrial-protein[side 1] = ADP + phosphate + mitochondrial-protein[side 2] (the mitochondrial Hsp70 chaperone Ssc1 requires the Hsp70 escort protein Hep1, an L-shaped matrix protein with a zinc finger motif) [Blamowska 2010]
Natural substrates and products in Saccharomyces cerevisiae: ATP + H2O -> ADP + phosphate (preprotein transport across the mitochondrial inner membrane) [Boemer 1998, Boemer 1997, Hwang 1989, Blom 1993, Voos 1999]; ATP + H2O => ADP + phosphate [van der Laan 2006]; ATP + H2O + protein/out => ADP + phosphate + protein/in (Tim14 and Tim16 are essential components of the import motor of the mitochondrial TIM23 preprotein translocase, the J and J-like domains of Tim14 and 16 function in the regulation of the ATPase activity of the Hsp70 chaperone of the import motor, with the help of Tim44, Tim14, Tim16 and Mge1 mtHsp70 converts the energy of ATP hydrolysis into vectorial movement of the unfolded polypeptide chain across the translocation pore) [Mokranjac 2007]; ATP + H2O + protein/out => ADP + phosphate + protein/in [Iosefson 2007]; ATP + H2O -> ADP + phosphate (the essential mitochondrial Hsp70 is required for the import of mitochondrial preproteins into the matrix compartment. The translocation, specific activity of mitochondrial Hsp70 is coordinated by its interaction with specific partner proteins, forming the import motor complex that provides the energy for unfolding and complete translocation of precursor polypeptide chains. Impaired interdomain communication in mitochondrial Hsp70 results in the loss of inward-directed translocation force) [Becker 2009]; even a partial disruption of the interdomain communication in the mtHsp70 chaperone results in an almost complete breakdown of its translocation-driving properties [Becker 2009]; an essential peripheral membrane protein, Tim44, tethers mtHsp70, the core of the import motor, to the translocon. The presequence translocase-associated motor complex, PAM, acts as a functional unit to couple the action of mitochondrial Hsp70 chaperone Ssc1 to the movement of preproteins through the Tim23 translocon into the mitochondrial matrix. Tim44-mtHsp70 interaction is destabilized by binding of mtHsp70 to a substrate polypeptide. The N-terminal 167-amino-acid segment of mature Tim44 is suf?cient for both interaction with mtHsp70 and destabilization of a Tim44-mtHsp70 complex caused by client protein binding, mutational interaction analysis, overview [Schiller 2008]; ATP + H2O -> ADP + phosphate (preprotein import-driving ATPase activity of mtHsp70) [BRENDA reference 734275]; ATP + H2O -> ADP + phosphate [Schulz 2014]
Substrates and products in Saccharomyces cerevisiae: ATP + H2O -> ADP + phosphate (the concerted action of Tim44 and matrix-heat-shock protein Hsp70 drives unfolding of preproteins and accelerates translocation of loosely folded preproteins. While mtHsp70 is essential for import of both tightly and loosely folded preproteins, Tim44 plays a more specialized role in translocation of tightly folded domains) [Boemer 1998]; ATP + H2O -> ADP + phosphate [Boemer 1997, Hwang 1989, Voos 1999, Mokranjac 2005b, Blamowska 2010, BRENDA reference 734275]; ATP + H2O -> ADP + phosphate (activity of mtHsp70 higher than that of DnaK) [Moro 2005]; ATP + H2O -> ADP + phosphate (ATP appears more favourable for mtHsp70 binding to GST-Tim15 than ADP, ruling out that GST-Tim15 is non-specifically trapped by mtHsp70 as an unfolded chaperone substrate) [Yamamoto 2005]; ATP + H2O -> ADP + phosphate (Hsp70-type chaperones show nucleotide-regulated affinity to polypeptide substrates, allosteric regulation in the course of preprotein translocation. Import of radio-labeled preprotein b2-DHFR fusion protein) [Becker 2009]; interaction of mtHsp70 with partner proteins Mdj1, Mge1, and Tim44 [Becker 2009]; the active presequence translocase drives motor-dependent mitochondrial protein translocation [Schulz 2014]; ATP + H2O + dihydrofolate reductase[side 1] -> ADP + phosphate + dihydrofolate reductase[side 2] [Schendzielorz 2017]
Cofactors in Saccharomyces cerevisiae: ATP [Becker 2009]
Metals and ions in Saccharomyces cerevisiae: K+ (activates) [Becker 2009]; Mg2+ (required) [Becker 2009]
Activators (+) in Saccharomyces cerevisiae: DnaJ (bacterial co-chaperone stimulates ATPase activity of mtHsp70 5fold, that of DnaK 20fold) [Moro 2005]; fluorescein-CALLQSRLLLSAPRRAAATARY (similar affininty of mtHsp70 and Dnak at 25°C) [Moro 2005]; GrpE (bacterial co-chaperone stimulates ATPase activity of mtHsp70 5fold, that of DnaK 20fold) [Moro 2005]; KCCC (comparable stimulation of ATPase activity of mtHsp70 and Dnak) [Moro 2005]; KKCC (comparable stimulation of ATPase activity of mtHsp70 and Dnak) [Moro 2005]; Mdj1p (mitochondrial co-chaperone stimulates ATPase activity of both mtHsp70 and Dnak 5-6fold, 20fold activation can be achieved by different molar ratios) [Moro 2005]; Mge1p (mitochondrial co-chaperone stimulates ATPase activity of both mtHsp70 and Dnak 5-6fold, 20fold activation can be achieved by different molar ratios) [Moro 2005]; NRLLLTG (substrate binding allosterically stimulates ATPase activity of mtHsp70 2.5 fold, that of Dnak 5fold) [Moro 2005]; TIM14 (stimulates ATPase activity of mtHsp70, forms a complex with the J-like protein TIM16, which regulates the J cochaperone activity of TIM14) [Mokranjac 2006]; Mdj2 (stimulates ATPase activity of mtHsp70 to the same extent as TIM14, forms a complex with TIM16, which does not interfer with the TIM16-TIM14 complex and cannot support cell growth, but overexpression of Mdj2 fully restores growth of cells lacking TIM14) [Mokranjac 2005b]; TIM14 (stimulates ATPase activity of mtHsp70 and thereby enables efficient binding of mtHsp70 to incoming preproteins, stimulates to the same extent as Mdj2, forms a complex with TIM16, which recruits it to the translocase, the TIM16-TIM14 complex does not interfer with the TIM16-Mdj2 complex) [Mokranjac 2005b]; Pam16 is unable to stimulate mtHsp70's ATPase activity [DSilva 2005]; Pam18 (stimulates mtHsp70's ATPase activity, Pam18 is less active in complex with Pam16, which is not sufficient to have significant effects on mitochondrial protein import or cell growth) [DSilva 2005]; TIM14 [Mokranjac 2007]; the soluble co-chaperone Mge1 stimulates ADP/ATP exchange [Schulz 2014]
Inhibitors (-) in Saccharomyces cerevisiae: Tim16 [Mokranjac 2007]
Specific activity in Saccharomyces cerevisiae: quantitative analysis of ATP binding activity of recombinant mtHsp70 [Becker 2009]
Function in Saccharomyces cerevisiae: metabolism (for the ATP-dependent translocation of preproteins into the aqueous matrix, TIM23CORE cooperates with the presequence translocase-associated import motor (PAM) that is composed of mitochondrial heat shock protein 70 (mtHsp70) and five co-chaperones that differentially regulate the import-driving ATPase activity of mtHsp70 and the assembly status of PAM: Tim44, Pam16, Pam17, Pam18, and Mge1. The biogenesis of presequence-carrying polytopic inner membrane proteins requires a close cooperation of the TIM23/PAM machinery with the export translocase Oxa1. Therefore, the TIM23 complex acts as an intricate multipurpose molecular machine in which the coupling of distinct partner proteins to TIM23CORE generates functional specificity) [BRENDA reference 734275]; quantitative analysis of mitochondrial protein complexes, overview [BRENDA reference 734275]; malfunction (temperature-sensitive mutants of mitochondrial Hsp70, affected in either ATP-binding and hydrolysis or Tim44 interaction, display defects in matrix protein import and concomitant TOM/TIM23-supercomplex formation when import reactions were performed under non-permissive conditions) [Schulz 2014]; physiological function (in mitochondria, matrix translocation of polypeptides depends on the ATP-powered mitochondrial Hsp70 (mtHsp70), the catalytic constituent of the presequence translocase-associated motor (PAM), at the trans side of the protein-conducting channel. mtHsp70 exists in a soluble pool mediating matrix protein folding and a TIM23-associated pool generating precursor velocity over the inner membrane. During precursor transport, a translocation intermediate is established in which the motor-associated, unfolded precursor simultaneously spans the TOM and TIM23 complexes thereby generating a mitochondrial contact site. For both activities, the soluble co-chaperone Mge1 stimulates ADP/ATP exchange. To drive precursor translocation, the Hsp70-import motor associates with the protein-conducting channel of the TIM23 complex, the ATPase cycle of Hsp70 is regulated in the context of a translocating polypeptide chain. The presence of all Hsp70 co-chaperones at the import channel is not sufficient to promote matrix protein import, instead a recharging of the active translocase with Pam18 is required for motor activity. Thus, a replenishment cycle of co-chaperones at the TIM23 complex is an integral part of Hsp70s ATPase cycle at the channel exit site and essential to maintain motor-driven mitochondrial protein import. The association of the membrane-bound co-chaperones with the Tim23 channel unit is a prerequisite for the spatially controlled mtHsp70 regulation in mitochondria. Pam18 needs to be recharged at the translocase in order to maintain progressive mtHsp70 activity, such a replenishment cycle of the translocases co-chaperone Pam18 drives the ATP hydrolysis of the import motor in the precursor-occupied translocase and thus precursor transport along the presequence pathway, overview) [Schulz 2014]
Localisation in Saccharomyces cerevisiae: mitochondrion (inner mitochondrial membrane) [Boemer 1998, Boemer 1997, Hwang 1989, Blom 1993, Voos 1999]; mitochondrion (inner membrane) [Truscott 2003, D'Silva 2003]; inner membrane [Moro 2005, Mokranjac 2006, Tamura 2006, van der Laan 2005, Frazier 2004]; mitochondrion [Chacinska 2005, Yamamoto 2005, Mokranjac 2005b, Meier 2005, Tamura 2006, van der Laan 2005, Frazier 2004, DSilva 2005, Becker 2009, Blamowska 2010, BRENDA reference 734275, Schulz 2014, Schendzielorz 2017]; membrane (matrix) [Papatheodorou 2006]; mitochondrial inner membrane [van der Laan 2006, Mokranjac 2007, Iosefson 2007, Schiller 2008]; mitochondrial matrix [van der Laan 2006, Mokranjac 2007, Iosefson 2007]; mitochondrial outer membrane [van der Laan 2006]
Variants in Saccharomyces cerevisiae: construction of chimera of protein with yeast mtHsp70, alpha-helices A and B of the peptide binding domain of mtHsp70 are required to transmit the nucleotide state of the ATPase domain to the peptide domain. Tim44 is proposed to coordinate the binding of mtHsp70 to the incoming preprotein and the subsequent release of the mtHsp70-preprotein complex from the translocase of the inner membrane [Moro 2002]; E240A/V241A (the mutation is supposed to affect both a cluster of charge interactions with Lys546 and Arg437 of the mtHsp70 substrate-binding domain, as well as hydrophobic interactions at the interface between the two Hsp70 domains, e.g. Ala542 within alpha-helix A of the substrate-binding domain. Lethal mutation due to a defect in allosteric regulation, phenotype, overview. No complementation of a ssc1 null mutant) [Becker 2009]; generation of specific mtHsp70 mutations located within or close to the interface between the nucleotide-binding and the substrate-binding domains. Mitochondria isolated from mtHsp70 mutants display severely reduced import efficiencies in vitro. Two of the mutants exhibit strong growth defects in vivo and are significantly impaired in the generation of an inward-directed, ATP-dependent import force on precursor proteins in transit. Mutants show defects in the transfer of conformational signals to the substrate-binding domain, resulting in a prolonged and enhanced interaction with imported substrate proteins. Furthermore, interference with the allosteric mechanism results in defects of translocation-specific partner protein interaction [Becker 2009]; N175A/D176A (the mutation abolishes a salt bridge that is formed between Asp176 of the nucleotide-binding domain and Lys544 of the substrate-binding domain. The mutant shows a temperature-sensitive phenotype with defect growth at 30°C due to a defect in allosteric regulation, phenotype, overview. No complementation of a ssc1 null mutant) [Becker 2009]; Y173A (residue Tyr173, that is exposed on the molecular surface and located close to both the nucleotide-binding site and the putative domain interface. The mutant displays normal growth that is indistinguishable from cells expressing wild-type Ssc1. Complementation of a ssc1 null mutant) [Becker 2009]
Subunits in Saccharomyces cerevisiae: subunit TIM44 forms a complex with the matrix-heat-shock protein Hsp70 [Boemer 1998]; the TIM protein complex contains three essential Tim proteins. Tim17 and Tim23 are thought to build a preprotein translocation channel, while Tim44 transiently interacts with the matrix heat shock protein Hsp70 to form an ATP-driven import motor, there also consists a functional interaction between the matrix heat shock protein Hsp70 with Tim17 [Boemer 1997]; MIM44 with a MW of 44000 Da is a component of the mitochondrial inner membrane import machinery and interacts with preproteins in an early step of translocation [Blom 1993]; Tim23/17 cooperates with the peripheral membrane protein Tim44, and the matrix heat shock protein mtHsp70 in preprotein import [Voos 1999]; protein Pam16 forms a complex with Pam18 and specifically inhibits the Pam18-mediated stimulation of the ATPase activity of mtHsp70. Pam16 is a new type of cochaperone, part of the presequence translocase-associated motor PAM, and regulates the interaction of mtHsp70 with precursor proteins during import into mitochondria [Li 2004]; x * 18000, mass spectrometry, required for import of proteins into mitochondria by presequence translocase-associated motor PAM, stimulates ATPase activity of PAM [Truscott 2003]; peripheral membrane protein Tim44 interacts both with the ATPase and peptide-binding domains of enzyme, model for efficient translocation across the mitochondrial inner membrane through regulated interactions [D'Silva 2004]; x * 18000, subunit of presequence translocase-associated motor PAM, stimulates ATPase activity of PAM [D'Silva 2003]; the ATPase and peptide binding domain (PBD) of Hsp70 proteins are connected by a linker segment that mediates communication between the domains. The minimal co-chaperone Hep1 binding entity of Ssc1 consists of the ATPase domain and the interdomain linker. The ATPase domain in combination with the interdomain linker is crucial for aggregation of Ssc1, stimulating the ATPase activity. In the absence of Hep1, the ATPase domain with the interdomain linker aggregated [Blamowska 2010]
Molecular weight in Saccharomyces cerevisiae: 18000 Da (x * 18000, mass spectrometry, required for import of proteins into mitochondria by presequence translocase-associated motor PAM, stimulates ATPase activity of PAM) [Truscott 2003]; 18000 Da (x * 18000, subunit of presequence translocase-associated motor PAM, stimulates ATPase activity of PAM) [D'Silva 2003]; 44000 Da (SDS-PAGE, possibly the ATPase domain of mtHsp70) [Moro 2005]; 58000 Da (SDS-PAGE, fragment in the presence of ATP) [Moro 2005]
pH optimum in Saccharomyces cerevisiae: 7.4 (assay at) [Becker 2009, BRENDA reference 734275]
Temperature optimum in Saccharomyces cerevisiae: 25 °C (assay at) [Becker 2009, BRENDA reference 734275]
Temperature range in Saccharomyces cerevisiae: 25-76.2 °C (mtHsp70 binding kinetics are faster at higher temperatures) [Moro 2005]
Thermal stability in Saccharomyces cerevisiae: 51.6 °C (thermal denaturation of mtHsp70 shows three endotherms centered at 51.6, 67.5 and 76.2°C, the endotherm at 51.6°C may represent the unfolding of a more stable ATPase domain) [Moro 2005]
Cloning in Saccharomyces cerevisiae: chimeric Hsp70s overexpressed in BB1553 cells, mtHsp70 overexpressed in the yeast strain YKN3B [Moro 2005]; SSC1 expression in Saccharomyces cerevisiae [Becker 2009]; cloned in Escherichia coli, expression of ATPase and co-expression of the Hep1 in plasmids containing Ssc1 constructs [Blamowska 2010]; recombinant production of the C-terminally His-tagged enzyme by Triticum aestivum germ lysates, co-expression with the proteins of the interactome of the TIM23 core complex [BRENDA reference 734275]
Purification in Saccharomyces cerevisiae: by ion exchange, ATP-agarose affinity and hydroxyapatite chromatographies [Moro 2005]; affinity purification [Frazier 2004]; isolation of mitochondria from Saccharomyces cerevisiae cells recombinantly expressing His-tagged mtHsp70, and further purification by nickel affinity chromatography [Becker 2009]; recombinant C-terminally His-tagged enzyme from Triticum aestivum germ lysates by nickel affinity chromatography [BRENDA reference 734275]
Application in Saccharomyces cerevisiae: mtHsp70 and Escherichia coli DnaK display different conformational and biochemical properties, chimeric Hsp70s can not complement DnaK function in vivo [Moro 2005]; the TIM23 complex is not a static complex but switches between TOM tethering and PAM binding, including the subunit mtHsp70, in a reaction cycle involving Tim21 and Tim17 [Chacinska 2005]; medicine (import of the enteropathogenic Escherichia coli effector protein Map into mitochondria, which alters organelle morphology, is dependent on mtHsp70) [Papatheodorou 2006]; Tim15/Zim17 cooperates with mtHsp70 to faciliate import of presequence-containing proteins into the matrix [Yamamoto 2005]; truncation of the N terminus of TIM17, a subunit of the TIM23 complex, severely diminishes mitochondrial import of preproteins, mitochondrial Hsp70 mediates the vectorial translocation of the preprotein into the matrix [Meier 2005]; Tam41 faciliates mitochondrial protein import by maintaining the functional integrity of the TIM23 protein translocator complex, TIM44 provides an anchor for mtHsp70 to bind to the translocating polypeptide that emerges from the outlet of the TIM23 channel [Tamura 2006]; Pam16-Pam18 complex regulates the ATpase activity of mtHsp70, Pam17 is required for the correct organization of the Pam16-Pam18 complex and thus contributes to regulation of mtHsp70 activity [van der Laan 2005]; Pam16 is selectively required for preprotein translocation into the matrix, but not for protein insertion into the inner membrane, Pam16 interacts with Pam18 and is needed for the association of Pam18 with the presequence translocase and for formation of a mtHsp70-Tim44 complex [Frazier 2004]; Pam16's J-like domain strongly interacts with Pam18's J domain, leading to a productive interaction of Pam18 with mtHsp70 at the import channel [DSilva 2005]
Names used in Saccharomyces cerevisiae: mtHSP70 [Moro 2002, D'Silva 2004, Moro 2005, Chacinska 2005, Papatheodorou 2006, Mokranjac 2006, Yamamoto 2005, Mokranjac 2005b, Tamura 2006, van der Laan 2005, Frazier 2004, DSilva 2005, Mokranjac 2007, BRENDA reference 734275, Schulz 2014]; Ssc1 [Moro 2002, D'Silva 2004, Blamowska 2010]; PAM [Li 2004]; PAM18 [D'Silva 2003]; mitochondrial hsp70 [Moro 2005, Yamamoto 2005, Meier 2005, Tamura 2006, DSilva 2005, Schiller 2008, Schulz 2014]; matrix heat shock protein Hsp70 [Chacinska 2005]; preprotein-binding matrix heat shock protein 70 [van der Laan 2005]; matrix heat shock protein 70 [Frazier 2004]; mitochondrial presequence translocase (the translocase operates in three stages, outer-membrane-tethering, inner-membrane-sorting, matrix-translocation, at each stage, the translocase is coupled to a different partner) [van der Laan 2006]; mitochondrial protein-transporting ATPase [van der Laan 2006]; protein translocase [van der Laan 2006]; TIM protein complex [van der Laan 2006, Mokranjac 2007]; TOM protein complex [van der Laan 2006]; mitochondrial TIM23 preprotein translocase [Mokranjac 2007]; mhsp70 [Iosefson 2007]; Tim23 channel (a protein in transit across the Tim23 channel requires help in order to be imported completely, this step is catalyzed by the translocation motor that is formed by the ATP-hydrolyzing mHsp70, Tim14, Tim16 and Mge1) [Iosefson 2007]; Hsp70 [Becker 2009]; the enzyme belongs to the chaperones of the 70-kDa family, Hsp70 [Becker 2009]; mitochondrial Hsp70 chaperone Ssc1 [Blamowska 2010]; mitochondrial heat shock protein 70 [BRENDA reference 734275]; Pam17 [Schendzielorz 2017]

References:
[Boemer 1998] Boemer, U.; Maarse, A.C.; Martin, F.; Geissler, A.; Merlin, A.; Schoenfisch, B.; Meijer, M.; Pfanner, N.; Rassow, J. Separation of structural and dynamic functions of the mitochondrial translocase: Tim44 is crucial for the inner membrane import sites in translocation of tightly folded domains, but not of loosely folded preproteins (1998), EMBO J., 17, 4226-4237.
[Boemer 1997] Boemer, U.; Meijer, M.; Maarse, A.C.; Hoenlinger, A.; Dekker, P.J.T.; Pfanner, N.; Rassow, J. Multiple interactions of components mediating preprotein translocation across the inner mitochondrial membrane (1997), EMBO J., 16, 2205-2216.
[Hwang 1989] Hwang, S.T.; Schatz, G. Translocation of proteins across the mitochondrial inner membrane, but not into the outer membrane, required nucleoside triphosphates in the matrix (1989), Proc. Natl. Acad. Sci. USA, 86, 8432-8436.
[Blom 1993] Blom, J.; Kuebrich, M.; Rassow, J.; Voos, W.; Dekker, P.J.T.; Maarse, A.C.; Meijer, M.; Pfanner, N. The essential yeast protein MIM44 (encoded by MP1I1) is involved in an early step of preprotein translocation across the mitochondrial inner membrane (1993), Mol. Cell. Biol., 13, 7364-7371.
[Voos 1999] Voos, W.; Martin, H.; Krimmer, T.; Pfanner, N. Mechanism of protein translocation into mitochondria (1999), Biochim. Biophys. Acta, 1422, 235-254.
[Moro 2002] Moro, F.; Okamoto, K.; Donzeau, M.; Neupert, W.; Brunner, M. Mitochondrial protein import: Molecular basis of the ATP-dependent interaction of MtHsp70 with Tim44 (2002), J. Biol. Chem., 277, 6874-6880.
[Li 2004] Li, Y.; Dudek, J.; Guiard, B.; Pfanner, N.; Rehling, P.; Voos, W. The presequence translocase-associated protein import motor of mitochondria. Pam16 functions in an antagonistic manner to Pam18 (2004), J. Biol. Chem., 279, 38047-38054.
[Truscott 2003] Truscott, K.N.; Voos, W.; Frazier, A.E.; Lind, M.; Li, Y.; Geissler, A.; Dudek, J.; Muller, H.; Sickmann, A.; Meyer, H.E.; Meisinger, C.; Guiard, B.; Rehling, P.; Pfanner, N. A J-protein is an essential subunit of the presequence translocase-associated protein import motor of mitochondria (2003), J. Cell Biol., 163, 707-713.
[D'Silva 2004] D'Silva, P.; Liu, Q.; Walter, W.; Craig, E.A. Regulated interactions of mtHsp70 with Tim44 at the translocon in the mitochondrial inner membrane (2004), Nat. Struct. Mol. Biol., 11, 1084-1091.
[D'Silva 2003] D'Silva, P.D.; Schilke, B.; Walter, W.; Andrew, A.; Craig, E.A. J protein cochaperone of the mitochondrial inner membrane required for protein import into the mitochondrial matrix (2003), Proc. Natl. Acad. Sci. USA, 100, 13839-13844.
[Moro 2005] Moro, F.; Fernandez-Saiz, V.; Slutsky, O.; Azem, A.; Muga, A. Conformational properties of bacterial DnaK and yeast mitochondrial Hsp70. Role of the divergent C-terminal alpha-helical subdomain (2005), FEBS J., 272, 3184-3196.
[Chacinska 2005] Chacinska, A.; Lind, M.; Frazier, A.E.; Dudek, J.; Meisinger, C.; Geissler, A.; Sickmann, A.; Meyer, H.E.; Truscott, K.N.; Guiard, B.; Pfanner, N.; Rehling, P. Mitochondrial presequence translocase: switching between TOM tethering and motor recruitment involves Tim21 and Tim17 (2005), Cell, 120, 817-829.
[Papatheodorou 2006] Papatheodorou, P.; Doma?ska, G.; Oxle, M.; Mathieu, J.; Selchow, O.; Kenny, B.; Rassow, J. The enteropathogenic Escherichia coli (EPEC) Map effector is imported into the mitochondrial matrix by the TOM/Hsp70 system and alters organelle morphology (2006), Cell. Microbiol., 8, 677-689.
[Mokranjac 2006] Mokranjac, D.; Bourenkov, G.; Hell, K.; Neupert, W.; Groll, M. Structure and function of Tim14 and Tim16, the J and J-like components of the mitochondrial protein import motor (2006), EMBO J., 25, 4675-4685.
[Yamamoto 2005] Yamamoto, H.; Momose, T.; Yatsukawa, Y.; Ohshima, C.; Ishikawa, D.; Sato, T.; Tamura, Y.; Ohwa, Y.; Endo, T. Identification of a novel member of yeast mitochondrial Hsp70-associated motor and chaperone proteins that facilitates protein translocation across the inner membrane (2005), FEBS Lett., 579, 507-511.
[Mokranjac 2005b] Mokranjac, D.; Sichting, M.; Popov-Celeketi?, D.; Berg, A.; Hell, K.; Neupert, W. The import motor of the yeast mitochondrial TIM23 preprotein translocase contains two different J proteins, Tim14 and Mdj2 (2005), J. Biol. Chem., 280, 31608-31614.
[Meier 2005] Meier, S.; Neupert, W.; Herrmann, J.M. Conserved N-terminal negative charges in the Tim17 subunit of the TIM23 translocase play a critical role in the import of preproteins into mitochondria (2005), J. Biol. Chem., 280, 7777-7785.
[Tamura 2006] Tamura, Y.; Harada, Y.; Yamano, K.; Watanabe, K.; Ishikawa, D.; Ohshima, C.; Nishikawa, S.; Yamamoto, H.; Endo, T. Identification of Tam41 maintaining integrity of the TIM23 protein translocator complex in mitochondria (2006), J. Cell Biol., 174, 631-637.
[van der Laan 2005] van der Laan, M.; Chacinska, A.; Lind, M.; Perschil, I.; Sickmann, A.; Meyer, H.E.; Guiard, B.; Meisinger, C.; Pfanner, N.; Rehling, P. Pam17 is required for architecture and translocation activity of the mitochondrial protein import motor (2005), Mol. Cell. Biol., 25, 7449-7458.
[Frazier 2004] Frazier, A.E.; Dudek, J.; Guiard, B.; Voos, W.; Li, Y.; Lind, M.; Meisinger, C.; Geissler, A.; Sickmann, A.; Meyer, H.E.; Bilanchone, V.; Cumsky, M.G.; Truscott, K.N.; Pfanner, N.; Rehling, P. Pam16 has an essential role in the mitochondrial protein import motor (2004), Nat. Struct. Mol. Biol., 11, 226-233.
[DSilva 2005] DSilva, P.R.; Schilke, B.; Walter, W.; Craig, E.A. Role of Pam16s degenerate J domain in protein import across the mitochondrial inner membrane (2005), Proc. Natl. Acad. Sci. USA, 102, 12419-12424.
[van der Laan 2006] van der Laan, M.; Wiedemann, N.; Mick, D.U.; Guiard, B.; Rehling, P.; Pfanner, N. A role for Tim21 in membrane-potential-dependent preprotein sorting in mitochondria (2006), Curr. Biol., 16, 2271-2276.
[Mokranjac 2007] Mokranjac, D.; Berg, A.; Adam, A.; Neupert, W.; Hell, K. Association of the Tim14.Tim16 subcomplex with the TIM23 translocase is crucial for function of the mitochondrial protein import motor (2007), J. Biol. Chem., 282, 18037-18045.
[Iosefson 2007] Iosefson, O.; Levy, R.; Marom, M.; Slutsky-Leiderman, O.; Azem, A. The Pam18/Tim14-Pam16/Tim16 complex of the mitochondrial translocation motor: the formation of a stable complex from marginally stable proteins (2007), Protein Sci., 16, 316-322.
[Becker 2009] Becker, D.; Krayl, M.; Strub, A.; Li, Y.; Mayer, M.P.; Voos, W. Impaired interdomain communication in mitochondrial Hsp70 results in the loss of inward-directed translocation force (2009), J. Biol. Chem., 284, 2934-2946.
[Schiller 2008] Schiller, D.; Cheng, Y.C.; Liu, Q.; Walter, W.; Craig, E.A. Residues of Tim44 involved in both association with the translocon of the inner mitochondrial membrane and regulation of mitochondrial Hsp70 tethering (2008), Mol. Cell. Biol., 28, 4424-4433.
[Blamowska 2010] Blamowska, M.; Sichting, M.; Mapa, K.; Mokranjac, D.; Neupert, W.; Hell, K. ATPase domain and interdomain linker play a key role in aggregation of mitochondrial Hsp70 chaperone Ssc1 (2010), J. Biol. Chem., 285, 4423-4431.
[BRENDA reference 734275] BRENDA reference 734275 
[Schulz 2014] Schulz, C.; Rehling, P. Remodelling of the active presequence translocase drives motor-dependent mitochondrial protein translocation (2014), Nat. Commun., 5, 4349.
[Schendzielorz 2017] Schendzielorz, A.B.; Schulz, C.; Lytovchenko, O.; Clancy, A.; Guiard, B.; Ieva, R.; van der Laan, M.; Rehling, P. Two distinct membrane potential-dependent steps drive mitochondrial matrix protein translocation (2017), J. Cell Biol., 216, 83-92 .